GOLGA4 (golgin A4)
Signalling relations curated in SPIKE. Organism: Homo sapiens.

Interacts with: NDN (Y2H) [PMID 17145710]; EXOC1 (Y2H) [PMID 17145710]; MCC (Y2H) [PMID 17145710]